Carbon fixation pathways in prokaryotes in an unnamed organism
Subsystem of hp26695 (BioModels MODEL2404260001), a genome-scale metabolic model of an unnamed organism. It holds 11 reactions and 11 genes.
The model assigns no subsystems; reactions are grouped by the KEGG pathway of their KEGG reaction, so a group may be only a fragment of its pathway.

reaction | equation | compartment | EC | gene rule | PMID
ACACT1r: Acetyl-CoA C-acetyltransferase | 2 Acetyl-CoA ⇌ Acetoacetyl-CoA + CoA | cytosol | 2.3.1.9 | HP0690 | -
ACCOAC: Acetyl-CoA carboxylase | Bicarbonate + Acetyl-CoA + ATP C10H12N5O13P3 → Malonyl CoA + ADP C10H12N5O10P2 + H+ + Phosphate | cytosol | 6.4.1.2 | accA and accD and HP0371 and HP0370 | -
ACKr: Acetate kinase | Acetate + ATP C10H12N5O13P3 ⇌ Acetyl phosphate + ADP C10H12N5O10P2 | cytosol | 2.7.2.1, 2.7.2.15 | HP0903 | -
PTAr: Phosphotransacetylase | Acetyl-CoA + Phosphate ⇌ Acetyl phosphate + CoA | cytosol | 2.3.1.8 | HP0905 | -
FTHFLi: Formate-tetrahydrofolate ligase | ATP C10H12N5O13P3 + Formate + 5,6,7,8-Tetrahydrofolate → 10-Formyltetrahydrofolate + ADP C10H12N5O10P2 + Phosphate | cytosol | 6.3.4.3 | folD | -
MTHFC: Methenyltetrahydrofolate cyclohydrolase | 5,10-Methenyltetrahydrofolate + H2O ⇌ 10-Formyltetrahydrofolate + H+ | cytosol | 3.5.4.9 | folD | -
FUM: Fumarase | Fumarate + H2O ⇌ L-Malate | cytosol | 4.2.1.2 | fumC | -
MTHFD: Methylenetetrahydrofolate dehydrogenase (NADP) | 5,10-Methylenetetrahydrofolate + NADP+ ⇌ 5,10-Methenyltetrahydrofolate + NADPH | cytosol | 1.5.1.5 | folD | -
MTHFR2: 5,10-methylenetetrahydrofolate reductase (NADH) | H+ + 5,10-Methylenetetrahydrofolate + NADH → 5-Methyltetrahydrofolate + NAD+ | cytosol | 1.5.1.20 | - | -
ICDHyr: Isocitrate dehydrogenase (NADP) | Isocitrate + NADP+ ⇌ 2-Oxoglutarate + CO2 + NADPH | cytosol | 1.1.1.42 | icd | -
PPS: Phosphoenolpyruvate synthase | ATP C10H12N5O13P3 + H2O + Pyruvate → AMP + 3 H+ + Phosphoenolpyruvate + Phosphate | cytosol | 2.7.9.2 | ppsA | -

Genes: HP0690, accA, accD, HP0371, HP0370, HP0903, folD, fumC, icd, ppsA, HP0905